Relations between molecules in a Homo sapiens pathway from INOH.
These relations were computed from reaction records, so a cited paper may support only one of the underlying steps. Where INOH names a whole class, such as kinases, every member is listed, tested or not.

D-Ribose 1-phosphate is consumed under control of PNP.
Each of adenosine, adenine is consumed under control of PNP [PMID 6087295, 9305963].
D-Ribose 1-phosphate is used to produce adenosine.
adenosine is used to produce D-Ribose 1-phosphate; adenine [PMID 6087295, 9305963].
adenine is used to produce adenosine [PMID 6087295, 9305963].
PNP controls production of D-Ribose 1-phosphate; adenine, adenosine [PMID 6087295, 9305963].
D-Ribose 1-phosphate reacts with adenine.
Orthophosphate reacts with adenosine.

Genes (1): PNP
Small molecules (4): D-Ribose 1-phosphate; Orthophosphate; adenine; adenosine

Pathway: Adenosine + Orthophosphate = Adenine + D-Ribose 1-phosphate ( Purine nucleotides and Nucleosides metabolism )